Lipoprotein biosynthesis (diacylglyceryl transfer) in Escherichia coli (strain ATCC 8739 / DSM 1576 / NBRC 3972 / NCIMB 8545 / WDCM 00012 / Crooks)

Class: Protein modification

Member: Phosphatidylglycerol--prolipoprotein diacylglyceryl transferase, gene lgt (EcolC_0887), UniProt B1IU16, EC 2.5.1.145
  L-cysteinyl-[prolipoprotein] + a 1,2-diacyl-sn-glycero-3-phospho-(1'-sn-glycerol) = an S-1,2-diacyl-sn-glyceryl-L-cysteinyl-[prolipoprotein] + sn-glycerol 1-phosphate + H(+) [RHEA:56712]
  Location: Cell inner membrane; Multi-pass membrane protein
  Function: Catalyzes the transfer of the diacylglyceryl group from phosphatidylglycerol to the sulfhydryl group of the N-terminal cysteine of a prolipoprotein, the first step in the formation of mature lipoproteins.
  Evidence for the pathway: by sequence model
